Curated chemical-gene interactions, Comparative Toxicogenomics Database
Organism: Homo sapiens

Interactions in context:
- CYP2B6 protein results in increased chemical synthesis of the compound (PMID 15155557)
- [CYP2B6 protein results in increased metabolism of Bupropion] which results in increased chemical synthesis of the compound (PMID 19135037)

Compound: radafaxine (MeSH C496215)
